The Redox Regulated Synthetic Channel (RRSC) Family (TC 1.D.296)

Transporter Classification Database family. Class 1: Channels/Pores; subclass 1.D: Non-Ribosomally Synthesized Channels.

The Redox Regulated Synthetic Channel (RRSC) Family Natural redox-regulated channel proteins often utilize disulfide bonds as redox sensors for adaptive regulation of channel conformations in response to diverse physiological environments. Shi et al. 2024 developed novel synthetic ion channels capable of reversibly switching their ion-transport capabilities by incorporating multiple disulfide bonds into artificial systems. X-ray structural analysis and electrophysiological experiments demonstrated that these disulfide-bridged molecules possess well-defined tubular cavities and can be efficiently inserted into lipid bilayers to form artificial ion channels. The disulfide bonds in these molecules serve as redox-tunable switches to regulate the formation and disruption of ion-permeation pathways, thereby achieving a transition in the transmembrane transport process between the ON and OFF states (Shi et al. 2024).